Pathway figure: The dynamic interactions between Beta-catenin and Mitf transcriptional activity
Paper: The Microphthalmia-Associated Transcription Factor Mitf Interacts with β-Catenin To Determine Target Gene Expression . Alexander Schepsky, et al. Mol Cell Biol. 2006 Dec;26(23):8914-8927. PMC1636837, F7
Candidate Homo sapiens genes, from OCR of the figure and alias matching: FZD2, WNT16, FZD3, FZD5, WNT5B, WNT9B, WNT11, GSK3B, WNT10A, WNT10B, FZD1, WNT9A, WNT4, WNT8A, FZD8, WNT7A, FZD10, WNT5A, WNT6, FZD7, WNT3A, WNT8B, WNT2, WNT3, CTNNB1, FZD9, WNT2B, LEF1, WNT7B, FZD6, FZD4, WNT1

Caption: Model for the dynamic interactions between β-catenin and Mitf transcriptional activity. Mitf plays a key role at different stages of melanoblast and melanocyte development, probably by regulating different sets of target genes. To achieve this diversity, the activity of Mitf as a transcriptional activator is modulated either by regulating its protein level or by its engagement in changing and dynamic interactions with other factors in a highly regulated and promoter-specific manner. Moreover, signaling through the canonical Wnt signaling pathway provides several levels of regulation. Signaling through β-catenin activates Mitf expression. Depending on the protein levels of Mitf, Mitf can interact and cooperate either with Lef1 or β-catenin alone or in a complex with both to activate downstream targets.
